Reaction: ATP + L-Isoleucine + tRNA(Ile) <-> Diphosphate + AMP + L-Isoleucyl-tRNA(Ile) (SABIO-RK)

Bacillus subtilis: isoleucine---tRNA ligase (EC 6.1.1.5).
  - L-Isoleucine + tRNA(Ile) + ATP => Diphosphate + L-Isoleucyl-tRNA(Ile) + AMP; rate law Inhibition; pH 7.2, 37 °C; concentration(L-Isoleucine) 0 to 1e-06 M, Km(L-Isoleucine) 2.9e-06 M, Vmax 1.1e-07 M s^-1, concentration(Pseudomonic acid) 0 to 5e-08 M, Ki(Pseudomonic acid) 3.35e-08 M, concentration(unknown compound) 3 to 4 mg/ml, concentration(ATP) 0.001 M
Bacillus subtilis: isoleucine---tRNA ligase (EC 6.1.1.5), ileS (Q45477). Source: Mechanism of mupirocin transport into sensitive and resistant bacteria (PMID 2497702).
  - L-Isoleucine + ATP + tRNA(Ile) => Diphosphate + AMP + L-Isoleucyl-tRNA(Ile); inhibited by Pseudomonic acid; rate law Inhibition; pH 7.2, 37 °C; concentration(L-Isoleucine) 0 to 1e-06 M, Ki(Pseudomonic acid) 7.11e-08 M, Km(L-Isoleucine) 2.7e-06 M, concentration(Pseudomonic acid) 0 to 5e-08 M, concentration(ATP) 0.001 M, Vmax 2.333e-07 M s^-1, concentration(unknown compound) 3 to 4 mg/ml
Escherichia coli: isoleucine---tRNA ligase (EC 6.1.1.5), ileS (P00956). Source: Evidence from cassette mutagenesis for a structure-function motif in a protein of unknown structure (PMID 3282306).
  - ATP + L-Isoleucine + tRNA(Ile) => AMP + L-Isoleucyl-tRNA(Ile) + Diphosphate; rate law Michaelis-Menten; pH 7.5, 37 °C; concentration(L-Isoleucine) 2.5e-05 M, Km(tRNA(Ile)) 7e-07 M, concentration(ATP) 0.001 M
  - L-Isoleucine + tRNA(Ile) + ATP => L-Isoleucyl-tRNA(Ile) + AMP + Diphosphate; concentration(L-Isoleucine) 2.5e-05 M, concentration(ATP) 0.001 M, Km(tRNA(Ile)) 2e-07 M
Pseudomonas fluorescens: isoleucine---tRNA ligase (EC 6.1.1.5), ileS1 (P18330). Source: How does Pseudomonas fluorescens avoid suicide from its antibiotic pseudomonic acid?: Evidence for two evolutionarily distinct isoleucyl-tRNA synthetases conferring self-defense (PMID 12672810).
  - L-Isoleucine + ATP + tRNA(Ile) => AMP + Diphosphate + L-Isoleucyl-tRNA(Ile); inhibited by Pseudomonic acid; recombinant; pH 7.5, 37 °C; concentration(Pseudomonic acid) 0.001 M, Km(ATP) 7.04e-06 M, concentration(ATP) 0.001 to 0.004 M, Ki(Pseudomonic acid) 1.05e-08 M, concentration(L-Isoleucine) 0 to 5e-05 M, kcat 0.177 s^-1, Ki(Pseudomonic acid) 1.5e-08 M, Km(L-Isoleucine) 1.25e-06 M, concentration(tRNA(Ile)) 5 mg/ml
Pseudomonas fluorescens: isoleucine---tRNA ligase (EC 6.1.1.5), ileS2 (Q8L1B1). Source: How does Pseudomonas fluorescens avoid suicide from its antibiotic pseudomonic acid?: Evidence for two evolutionarily distinct isoleucyl-tRNA synthetases conferring self-defense (PMID 12672810).
  - L-Isoleucine + tRNA(Ile) + ATP => AMP + L-Isoleucyl-tRNA(Ile) + Diphosphate; inhibited by Pseudomonic acid; recombinant; pH 7.5, 37 °C; concentration(L-Isoleucine) 0 to 5e-05 M, kcat 2.64 s^-1, concentration(Pseudomonic acid) 0.001 to 0.005 M, concentration(tRNA(Ile)) 5 mg/ml, Km(L-Isoleucine) 1.22e-05 M, Km(ATP) 0.000285 M, concentration(ATP) 0.001 to 0.004 M
  - L-Isoleucine + ATP + tRNA(Ile) => L-Isoleucyl-tRNA(Ile) + AMP + Diphosphate; inhibited by Pseudomonic acid; pH 7.5, 37 °C; concentration(ATP) 0.001 to 0.004 M, kcat 4.263 s^-1, concentration(L-Isoleucine) 0 to 5e-05 M, Km(L-Isoleucine) 1e-05 M, concentration(tRNA(Ile)) 5 mg/ml, Km(ATP) 0.00033 M, concentration(Pseudomonic acid) 0.001 to 0.005 M
Staphylococcus aureus: isoleucine---tRNA ligase (EC 6.1.1.5).
  - L-Isoleucine + ATP + tRNA(Ile) => AMP + L-Isoleucyl-tRNA(Ile) + Diphosphate; rate law Inhibition; pH 7.2, 37 °C; Vmax 7.333e-08 M s^-1, Ki(Pseudomonic acid) 2.38e-08 M, concentration(L-Isoleucine) 0 to 1e-06 M, concentration(unknown compound) 3 to 4 mg/ml, concentration(Pseudomonic acid) 0 to 5e-08 M, Km(L-Isoleucine) 4e-07 M, concentration(ATP) 0.001 M